Htatip2: innate immunity interactions
Curated in InnateDB. Organism: Mus musculus.

Htatip2 interacts with Irf8 (physical association; Htatip2 dna). chromatin immunoprecipitation array, macrophage, ascites, PMID 21731497